A schematic diagram of the signaling pathway involved in the palmitate-induced ER stress-mediated ER expansion in RAW 264.7 cells
Palmitate induces cisternal ER expansion via the activation of XBP-1/CCTα-mediated phospholipid accumulation in RAW 264.7 cells. Seong Keun Kim, et al. Lipids Health Dis. 2015;14:73. PMC4502558, F11
